Participants:
- dGTP [dGTP(4−)] (inside): CHEBI:61429; formula C10H12N5O13P3, charge -4; SMILES Nc1nc2c(ncn2[C@H]2C[C@H](O)[C@@H](COP(=O)([O-])OP(=O)([O-])OP(=O)([O-])[O-])O2)c(=O)[nH]1
- CTP [CTP(4−)] (outside): CHEBI:37563; formula C9H12N3O14P3, charge -4; SMILES Nc1ccn([C@@H]2O[C@H](COP(=O)([O-])OP(=O)([O-])OP(=O)([O-])[O-])[C@@H](O)[C@H]2O)c(=O)n1
- dGTP [dGTP(4−)] (outside): CHEBI:61429; formula C10H12N5O13P3, charge -4; SMILES Nc1nc2c(ncn2[C@H]2C[C@H](O)[C@@H](COP(=O)([O-])OP(=O)([O-])OP(=O)([O-])[O-])O2)c(=O)[nH]1
- CTP [CTP(4−)] (inside): CHEBI:37563; formula C9H12N3O14P3, charge -4; SMILES Nc1ccn([C@@H]2O[C@H](COP(=O)([O-])OP(=O)([O-])OP(=O)([O-])[O-])[C@@H](O)[C@H]2O)c(=O)n1
Reaction SMILES (left to right): N/C1=N/C2=C(N=CN2[C@H]2C[C@H](O)[C@@H](COP(=O)([O-])OP(=O)([O-])OP(=O)([O-])[O-])O2)C(=O)N1.NC1=NC(=O)N([C@@H]2O[C@H](COP(=O)([O-])OP(=O)([O-])OP(=O)([O-])[O-])[C@@H](O)[C@H]2O)C=C1>>N/C1=N/C2=C(N=CN2[C@H]2C[C@H](O)[C@@H](COP(=O)([O-])OP(=O)([O-])OP(=O)([O-])[O-])O2)C(=O)N1.NC1=NC(=O)N([C@@H]2O[C@H](COP(=O)([O-])OP(=O)([O-])OP(=O)([O-])[O-])[C@@H](O)[C@H]2O)C=C1
Status: approved, transport across a membrane, chemically balanced.

Enzymes curated in Swiss-Prot (2 proteins, 2 organisms):
- Homo sapiens (Human): SLC25A36, Solute carrier family 25 member 36 (Q96CQ1; experimental; PMID:25320081)
- Mus musculus (Mouse): Slc25a36, Solute carrier family 25 member 36 (Q922G0; by similarity)

Literature: PMID:25320081

These participants make up RHEA:73631: dGTP(in) + CTP(out) = dGTP(out) + CTP(in)
